Text mining of the figure suggests these Homo sapiens genes: SMAD3, SMAD2, RHOA, PDE4D, SMAD4, AHR

Caption: Proposed role of TGF-β1 in HASM cell contractile responses in asthma. TGF-β1 signaling augments basal and HASM cell shortening through a Smad3, rho-associated protein kinase (ROCK)–dependent pathway, as previously described (). In addition to modulating HASM cell contractile responses, Smad2/3 activation increases PDE4D gene expression, leading to increased cAMP hydrolysis and blunted HASM cell relaxation responses. GPCR = G protein–coupled receptor; MLC20 = 20-kD myosin light chain 20; MLCP = myosin light-chain phosphatase; RhoA = Ras homolog gene family, member A; TβR-I/II = TGF-β receptor I/II.
Paper: Transforming Growth Factor-β1 Decreases β2-Agonist–induced Relaxation in Human Airway Smooth Muscle. Christie A. Ojiaku, et al. Am J Respir Cell Mol Biol. 2019 Aug;61(2):209-218. PMC6670035, F6
Pathway figure: Proposed role of TGFB1 in HASM cell contractile responses in asthma
